# UHRF1
Organism: Homo sapiens
Identifier: Q96T88
Protein name: E3 ubiquitin-protein ligase UHRF1

Regulation collected from pathway and interaction resources:
CDK2 (Cyclin-dependent kinase 2) inhibits UHRF1 [PhosphoSite, REACH, SIGNOR, iPTMnet; PMID 22072796, 26727879]
PRKACA (cAMP-dependent protein kinase catalytic subunit alpha) acts on UHRF1 [PhosphoSite, iPTMnet; PMID 15178447, 32428527]
BIRC6+RPS27A complex activates UHRF1 [SIGNOR; PMID 34199813]
BIRC6+UBA52 complex activates UHRF1 [SIGNOR; PMID 34199813]
BIRC6+UBB complex activates UHRF1 [SIGNOR; PMID 34199813]
BIRC6+UBC complex activates UHRF1 [SIGNOR; PMID 34199813]
CCNB1+CDK1 complex inhibits UHRF1 [SIGNOR; PMID 22411829]
CDK1 (Cyclin-dependent kinase 1) acts on UHRF1 [PhosphoSite, iPTMnet; PMID 22411829]
CSNK1D (Casein kinase I isoform delta) activates UHRF1 [PhosphoSite, SIGNOR, iPTMnet; PMID 23297342]
PIM1 (Serine/threonine-protein kinase pim-1) inhibits UHRF1 [PhosphoSite, SIGNOR; PMID 28394343]
RPS27A+UBE2A complex activates UHRF1 [SIGNOR; PMID 34199813]
RPS27A+UBE2B complex activates UHRF1 [SIGNOR; PMID 34199813]
RPS27A+UBE2C complex activates UHRF1 [SIGNOR; PMID 34199813]
RPS27A+UBE2D1 complex activates UHRF1 [SIGNOR; PMID 34199813]
RPS27A+UBE2D2 complex activates UHRF1 [SIGNOR; PMID 34199813]
RPS27A+UBE2D3 complex activates UHRF1 [SIGNOR; PMID 34199813]
RPS27A+UBE2D4 complex activates UHRF1 [SIGNOR; PMID 34199813]
RPS27A+UBE2E1 complex activates UHRF1 [SIGNOR; PMID 34199813]
RPS27A+UBE2E2 complex activates UHRF1 [SIGNOR; PMID 34199813]
RPS27A+UBE2E3 complex activates UHRF1 [SIGNOR; PMID 34199813]
RPS27A+UBE2G1 complex activates UHRF1 [SIGNOR; PMID 34199813]
RPS27A+UBE2G2 complex activates UHRF1 [SIGNOR; PMID 34199813]
RPS27A+UBE2H complex activates UHRF1 [SIGNOR; PMID 34199813]
RPS27A+UBE2I complex activates UHRF1 [SIGNOR; PMID 34199813]
RPS27A+UBE2J1 complex activates UHRF1 [SIGNOR; PMID 34199813]
RPS27A+UBE2J2 complex activates UHRF1 [SIGNOR; PMID 34199813]
RPS27A+UBE2K complex activates UHRF1 [SIGNOR; PMID 34199813]
RPS27A+UBE2L3 complex activates UHRF1 [SIGNOR; PMID 34199813]
RPS27A+UBE2L5 complex activates UHRF1 [SIGNOR; PMID 34199813]
RPS27A+UBE2L6 complex activates UHRF1 [SIGNOR; PMID 34199813]
RPS27A+UBE2M complex activates UHRF1 [SIGNOR; PMID 34199813]
RPS27A+UBE2N complex activates UHRF1 [SIGNOR; PMID 34199813]
RPS27A+UBE2NL complex activates UHRF1 [SIGNOR; PMID 34199813]
RPS27A+UBE2Q1 complex activates UHRF1 [SIGNOR; PMID 34199813]
RPS27A+UBE2Q2 complex activates UHRF1 [SIGNOR; PMID 34199813]
RPS27A+UBE2R2 complex activates UHRF1 [SIGNOR; PMID 34199813]
RPS27A+UBE2S complex activates UHRF1 [SIGNOR; PMID 34199813]
RPS27A+UBE2T complex activates UHRF1 [SIGNOR; PMID 34199813]
RPS27A+UBE2U complex activates UHRF1 [SIGNOR; PMID 34199813]
RPS27A+UBE2V1 complex activates UHRF1 [SIGNOR; PMID 34199813]
RPS27A+UBE2V2 complex activates UHRF1 [SIGNOR; PMID 34199813]
RPS27A+UBE2W complex activates UHRF1 [SIGNOR; PMID 34199813]
RPS27A+UBE2Z complex activates UHRF1 [SIGNOR; PMID 34199813]
UBA52+UBE2A complex activates UHRF1 [SIGNOR; PMID 34199813]
UBA52+UBE2B complex activates UHRF1 [SIGNOR; PMID 34199813]
UBA52+UBE2C complex activates UHRF1 [SIGNOR; PMID 34199813]
UBA52+UBE2D1 complex activates UHRF1 [SIGNOR; PMID 34199813]
UBA52+UBE2D2 complex activates UHRF1 [SIGNOR; PMID 34199813]
UBA52+UBE2D3 complex activates UHRF1 [SIGNOR; PMID 34199813]
UBA52+UBE2D4 complex activates UHRF1 [SIGNOR; PMID 34199813]
UBA52+UBE2E1 complex activates UHRF1 [SIGNOR; PMID 34199813]
UBA52+UBE2E2 complex activates UHRF1 [SIGNOR; PMID 34199813]
UBA52+UBE2E3 complex activates UHRF1 [SIGNOR; PMID 34199813]
UBA52+UBE2G1 complex activates UHRF1 [SIGNOR; PMID 34199813]
UBA52+UBE2G2 complex activates UHRF1 [SIGNOR; PMID 34199813]
UBA52+UBE2H complex activates UHRF1 [SIGNOR; PMID 34199813]
UBA52+UBE2I complex activates UHRF1 [SIGNOR; PMID 34199813]
UBA52+UBE2J1 complex activates UHRF1 [SIGNOR; PMID 34199813]
UBA52+UBE2J2 complex activates UHRF1 [SIGNOR; PMID 34199813]
UBA52+UBE2K complex activates UHRF1 [SIGNOR; PMID 34199813]
UBA52+UBE2L3 complex activates UHRF1 [SIGNOR; PMID 34199813]
UBA52+UBE2L5 complex activates UHRF1 [SIGNOR; PMID 34199813]
UBA52+UBE2L6 complex activates UHRF1 [SIGNOR; PMID 34199813]
UBA52+UBE2M complex activates UHRF1 [SIGNOR; PMID 34199813]
UBA52+UBE2N complex activates UHRF1 [SIGNOR; PMID 34199813]
UBA52+UBE2NL complex activates UHRF1 [SIGNOR; PMID 34199813]
UBA52+UBE2Q1 complex activates UHRF1 [SIGNOR; PMID 34199813]
UBA52+UBE2Q2 complex activates UHRF1 [SIGNOR; PMID 34199813]
UBA52+UBE2R2 complex activates UHRF1 [SIGNOR; PMID 34199813]
UBA52+UBE2S complex activates UHRF1 [SIGNOR; PMID 34199813]
UBA52+UBE2T complex activates UHRF1 [SIGNOR; PMID 34199813]
UBA52+UBE2U complex activates UHRF1 [SIGNOR; PMID 34199813]
UBA52+UBE2V1 complex activates UHRF1 [SIGNOR; PMID 34199813]
UBA52+UBE2V2 complex activates UHRF1 [SIGNOR; PMID 34199813]
UBA52+UBE2W complex activates UHRF1 [SIGNOR; PMID 34199813]
UBA52+UBE2Z complex activates UHRF1 [SIGNOR; PMID 34199813]
UBB+UBE2A complex activates UHRF1 [SIGNOR; PMID 34199813]
UBB+UBE2B complex activates UHRF1 [SIGNOR; PMID 34199813]
UBB+UBE2C complex activates UHRF1 [SIGNOR; PMID 34199813]
UBB+UBE2D1 complex activates UHRF1 [SIGNOR; PMID 34199813]
UBB+UBE2D2 complex activates UHRF1 [SIGNOR; PMID 34199813]
UBB+UBE2D3 complex activates UHRF1 [SIGNOR; PMID 34199813]
UBB+UBE2D4 complex activates UHRF1 [SIGNOR; PMID 34199813]
UBB+UBE2E1 complex activates UHRF1 [SIGNOR; PMID 34199813]
UBB+UBE2E2 complex activates UHRF1 [SIGNOR; PMID 34199813]
UBB+UBE2E3 complex activates UHRF1 [SIGNOR; PMID 34199813]
UBB+UBE2G1 complex activates UHRF1 [SIGNOR; PMID 34199813]
UBB+UBE2G2 complex activates UHRF1 [SIGNOR; PMID 34199813]
UBB+UBE2H complex activates UHRF1 [SIGNOR; PMID 34199813]
UBB+UBE2I complex activates UHRF1 [SIGNOR; PMID 34199813]
UBB+UBE2J1 complex activates UHRF1 [SIGNOR; PMID 34199813]
UBB+UBE2J2 complex activates UHRF1 [SIGNOR; PMID 34199813]
UBB+UBE2K complex activates UHRF1 [SIGNOR; PMID 34199813]
UBB+UBE2L3 complex activates UHRF1 [SIGNOR; PMID 34199813]
UBB+UBE2L5 complex activates UHRF1 [SIGNOR; PMID 34199813]
UBB+UBE2L6 complex activates UHRF1 [SIGNOR; PMID 34199813]
UBB+UBE2M complex activates UHRF1 [SIGNOR; PMID 34199813]
UBB+UBE2N complex activates UHRF1 [SIGNOR; PMID 34199813]
UBB+UBE2NL complex activates UHRF1 [SIGNOR; PMID 34199813]
UBB+UBE2Q1 complex activates UHRF1 [SIGNOR; PMID 34199813]
UBB+UBE2Q2 complex activates UHRF1 [SIGNOR; PMID 34199813]
UBB+UBE2R2 complex activates UHRF1 [SIGNOR; PMID 34199813]
UBB+UBE2S complex activates UHRF1 [SIGNOR; PMID 34199813]
UBB+UBE2T complex activates UHRF1 [SIGNOR; PMID 34199813]
UBB+UBE2U complex activates UHRF1 [SIGNOR; PMID 34199813]
UBB+UBE2V1 complex activates UHRF1 [SIGNOR; PMID 34199813]
UBB+UBE2V2 complex activates UHRF1 [SIGNOR; PMID 34199813]
UBB+UBE2W complex activates UHRF1 [SIGNOR; PMID 34199813]
UBB+UBE2Z complex activates UHRF1 [SIGNOR; PMID 34199813]
UBC+UBE2A complex activates UHRF1 [SIGNOR; PMID 34199813]
UBC+UBE2B complex activates UHRF1 [SIGNOR; PMID 34199813]
UBC+UBE2C complex activates UHRF1 [SIGNOR; PMID 34199813]
UBC+UBE2D1 complex activates UHRF1 [SIGNOR; PMID 34199813]
UBC+UBE2D2 complex activates UHRF1 [SIGNOR; PMID 34199813]
UBC+UBE2D3 complex activates UHRF1 [SIGNOR; PMID 34199813]
UBC+UBE2D4 complex activates UHRF1 [SIGNOR; PMID 34199813]
UBC+UBE2E1 complex activates UHRF1 [SIGNOR; PMID 34199813]
UBC+UBE2E2 complex activates UHRF1 [SIGNOR; PMID 34199813]
UBC+UBE2E3 complex activates UHRF1 [SIGNOR; PMID 34199813]
UBC+UBE2G1 complex activates UHRF1 [SIGNOR; PMID 34199813]
UBC+UBE2G2 complex activates UHRF1 [SIGNOR; PMID 34199813]
UBC+UBE2H complex activates UHRF1 [SIGNOR; PMID 34199813]
UBC+UBE2I complex activates UHRF1 [SIGNOR; PMID 34199813]
UBC+UBE2J1 complex activates UHRF1 [SIGNOR; PMID 34199813]
UBC+UBE2J2 complex activates UHRF1 [SIGNOR; PMID 34199813]
UBC+UBE2K complex activates UHRF1 [SIGNOR; PMID 34199813]
UBC+UBE2L3 complex activates UHRF1 [SIGNOR; PMID 34199813]
UBC+UBE2L5 complex activates UHRF1 [SIGNOR; PMID 34199813]
UBC+UBE2L6 complex activates UHRF1 [SIGNOR; PMID 34199813]
UBC+UBE2M complex activates UHRF1 [SIGNOR; PMID 34199813]
UBC+UBE2N complex activates UHRF1 [SIGNOR; PMID 34199813]
UBC+UBE2NL complex activates UHRF1 [SIGNOR; PMID 34199813]
UBC+UBE2Q1 complex activates UHRF1 [SIGNOR; PMID 34199813]
UBC+UBE2Q2 complex activates UHRF1 [SIGNOR; PMID 34199813]
UBC+UBE2R2 complex activates UHRF1 [SIGNOR; PMID 34199813]
UBC+UBE2S complex activates UHRF1 [SIGNOR; PMID 34199813]
UBC+UBE2T complex activates UHRF1 [SIGNOR; PMID 34199813]
UBC+UBE2U complex activates UHRF1 [SIGNOR; PMID 34199813]
UBC+UBE2V1 complex activates UHRF1 [SIGNOR; PMID 34199813]
UBC+UBE2V2 complex activates UHRF1 [SIGNOR; PMID 34199813]
UBC+UBE2W complex activates UHRF1 [SIGNOR; PMID 34199813]
UBC+UBE2Z complex activates UHRF1 [SIGNOR; PMID 34199813]
E2F1 (Transcription factor E2F1) induces transcription of UHRF1 [ARACNe-GTEx, ENCODE-proximal, ExTRI, GEREDB, NTNU.Curated, PAZAR, TRRUST, DoRothEA confidence A; PMID 12838312, 15361834, 23023523, 24453336]
TP53 (Cellular tumor antigen p53) represses transcription of UHRF1 [ARACNe-GTEx, ExTRI, TRRUST, DoRothEA confidence A; PMID 18220474, 19501055, 21382456, 23677994]
AR (Androgen receptor) regulates transcription of UHRF1 [HTRIdb; PMID 20610535]
KDM2B (Lysine-specific demethylase 2B) represses transcription of UHRF1 [SIGNOR; PMID 25533466]
Transcription factors without a cited paper, each regulates transcription of UHRF1: CEBPA [PAZAR, RegNetwork, TRED, DoRothEA confidence A]
hsa-let-7a targets the mRNA of UHRF1 [miRTarBase; PMID 26049093]
hsa-let-7b-5p targets the mRNA of UHRF1 [miRTarBase; PMID 31873045]
hsa-miR-124-3p targets the mRNA of UHRF1 [miRTarBase; PMID 26310391]
hsa-miR-146;hsa-miR-146a targets the mRNA of UHRF1 [miRTarBase; PMID 23982143]
hsa-miR-146b-5p targets the mRNA of UHRF1 [miRTarBase; PMID 23982143]
hsa-miR-520d-3p targets the mRNA of UHRF1 [miRTarBase; PMID 35664070]
Small molecules without a cited paper, each acts on UHRF1: 10184653, 123631, 176870 [CancerDrugsDB]
MEG3 acts on UHRF1 [ncRDeathDB; PMID 25641194]
Phosphorylation at Ser95 by CSNK1D [PhosphoSite, SIGNOR; PMID 23297342]
Phosphorylation at Ser298 by PRKACA [PhosphoSite]
Phosphorylation at Ser311 by PIM1 [PhosphoSite]
Phosphorylation at Ser639 by CDK1 [PhosphoSite, SIGNOR; PMID 22411829]; CCNB1 [PhosphoSite, SIGNOR; PMID 22411829]
Phosphorylation at Ser661 by CDK2 [PhosphoSite, REACH; PMID 26727879]
Phosphorylation at Ser674 by CDK2 [PhosphoSite]
Phosphorylation at Ser675 by CDK2 [SIGNOR; PMID 26727879]
Binding partners, no direction known: H3-4 [BioGRID, HINT, Lit-BM-17; PMID 23752590, 22100450, 23161542, 27595565, 29395786, 30104358]; H3C13 [BioGRID, HINT, Lit-BM-17; PMID 22837395, 23022729, 21489993, 22294699]; H3C3 [BioGRID, HINT, HPRD; PMID 31018966, 14993289, 17967883, 21777816, 21808299, 22096602, 22837395, 29506131, 30392931, 32609811, 36458887]; USP7 [BioGRID, ELM, HINT, Lit-BM-17; PMID 24013172, 36681316, 26046769, 21268065, 21745816, 26299963, 26496610, 22411829, 23297342]

Intercellular roles and location: intracellular